Type: synthetic organic

Targets:
- κ receptor [OPRK1] (agonist, selective; pKi 7.8-9.7; human; PMID 9686407, 7869844, 7624359, 9262330, 6129321, 14718611)
- κ receptor [Oprk1] (agonist, partial agonist; pKi 8.2-8.7; rat; PMID 8240267, 8240268, 8234341)
- κ receptor [Oprk1] (agonist, partial agonist; pIC50 9.0; mouse; PMID 8393575)

Ligand: U50488